# FER
Organism: Homo sapiens
Identifier: P16591
Protein name: Tyrosine-protein kinase Fer

Regulation collected from pathway and interaction resources:
FER (Tyrosine-protein kinase Fer) activates FER [HINT, HPRD, HPRD-phos, PhosphoSite, SIGNOR, dbPTM, iPTMnet; PMID 26702831, 31441171, 9722593, 10998246, 17192257, 17389395, 18691976, 19901323, 20068231, 19159681, 18083107, 19369195]
CTNNB1 (Catenin beta-1) activates FER [HPRD, Wang; PMID 12640114]
CTNND1 (Catenin delta-1) activates FER [HPRD, Wang; PMID 12640114]
EGFR (Epidermal growth factor receptor) acts on FER [BioGRID, HPRD, PhosphoPoint; PMID 7623846]
HSP90AA1 (Heat shock protein HSP 90-alpha) inhibits FER [SIGNOR; PMID 19159681]
JUP (Junction plakoglobin) activates FER [HPRD, Wang; PMID 14517306]
PDGFRB (Platelet-derived growth factor receptor beta) activates FER [SignaLink3, Wang; PMID 23589302]
SRC (Proto-oncogene tyrosine-protein kinase Src) acts on FER [NetworKIN, PhosphoSite, iPTMnet; PMID 17570479]
Signalling regulators without a cited paper, each activates FER: CDH2, CTNNA1, FCER1A, FCER1G, KIT, KITLG, LYN, MS4A2, PDGFB, PDGFD, SYK [Wang]; YES1 [KEGG, SPIKE, Wang]
AR (Androgen receptor) regulates transcription of FER [HTRIdb; PMID 20610535]
CTCFL (Transcriptional repressor CTCFL) induces transcription of FER [ExTRI, NTNU.Curated; PMID 22223638]
Small molecules without a cited paper, each acts on FER: 25141092 [CancerDrugsDB]
Phosphorylation at Tyr402 by FER [HPRD, KEA, PhosphoSite, phosphoELM; PMID 17192257, 17389395, 18691976]
Phosphorylation at Ser434 by FER [HPRD, KEA, PhosphoSite, phosphoELM; PMID 17192257, 18691976, 20068231]
Phosphorylation at Tyr615 by FER [PhosphoSite]
Phosphorylation at Tyr714 by FER [HPRD, KEA, PhosphoSite, SIGNOR, phosphoELM; PMID 10998246, 18691976, 19901323, 19159681]; HSP90AA1 [SIGNOR; PMID 19159681]; SRC [KEA, PhosphoSite; PMID 17570479]
Binding partners, no direction known: CDC37 [HINT, IntAct, Lit-BM-17; PMID 32707033, 33961781, 25036637]

Intercellular roles and location: extracellular, intracellular, intracellular intercellular related, plasma membrane, receptor
NetPath pathways: Kit Receptor; T Cell Receptor (TCR)
SignaLink pathways: JAK/STAT